Pathway figure: Signaling networks associated with the differentially expressed metabolites pathways
Paper: Metabolomics Coupled with Multivariate Data and Pathway Analysis on Potential Biomarkers in Cholestasis and Intervention Effect of Paeonia lactiflora Pall. Xiao Ma, et al. Front Pharmacol. 2016;7:14. PMC4740759, F5

Caption: Signaling networks associated with the differentially expressed metabolites pathways. The red solid box represented as the peak area of PLP 80 g/kg/ANIT > 1; the blue solid box represented as the peak area of PLP 80 g/kg/ANIT < 1.
